Isocitrate dehydrogenase

Organism: Homo sapiens
Cofactors: 4 Magnesium

Subunits
Isocitrate dehydrogenase [NAD] subunit alpha, mitochondrial (IDH3A, UniProt P50213), 2 copies, EC 1.1.1.41
Isocitrate dehydrogenase [NAD] subunit beta, mitochondrial (IDH3B, UniProt O43837), EC 1.1.1.41
Isocitrate dehydrogenase [NAD] subunit gamma, mitochondrial (IDH3G, UniProt P51553), EC 1.1.1.41

Reactions catalysed
Isocitric acid + NAD => Oxoglutaric acid + Carbon dioxide + NADH + Hydrogen Ion